RHEA:82335: a 5'-end 5'-phospho-2'-deoxyribonucleotide in single-stranded DNA + H2O = a 5'-end 5'-dephospho-2'-deoxyribonucleotide in single-stranded DNA + phosphate

Left side:
- a 5'-end 5'-phospho-2'-deoxyribonucleotide in single-stranded DNA: GENERIC:19868; reactive part 5'-phosphate 2'-deoxynucleoside residue (CHEBI:136412)
- H2O [water]: CHEBI:15377; formula H2O, charge 0; SMILES O
Right side:
- a 5'-end 5'-dephospho-2'-deoxyribonucleotide in single-stranded DNA: GENERIC:19869; reactive part 5'-end 2'-deoxyribonucleoside (CHEBI:136416)
- phosphate [hydrogenphosphate]: CHEBI:43474; formula HO4P, charge -2; SMILES O=P([O-])([O-])O
Reaction SMILES (left to right): *O[C@H]1C[C@H](*)O[C@@H]1COP(=O)([O-])[O-].[H]O[H]>>*O[C@H]1C[C@H](*)O[C@@H]1CO.O=P([O-])([O-])O
Status: approved, chemically balanced.

Enzymes curated in Swiss-Prot (10 proteins, 8 organisms):
- Homo sapiens (Human): PLD3, 5'-3' exonuclease PLD3 (Q8IV08; physiological direction left-to-right; experimental; PMID:38537643); PLD4, 5'-3' exonuclease PLD4 (Q96BZ4; physiological direction left-to-right; experimental; PMID:38537643)
- Mus musculus (Mouse): Pld3, 5'-3' exonuclease PLD3 (O35405; physiological direction left-to-right; experimental; PMID:38537643); Pld4, 5'-3' exonuclease PLD4 (Q8BG07; physiological direction left-to-right; experimental; PMID:38537643)
- Bos taurus (Bovine): PLD3, 5'-3' exonuclease PLD3 (Q2KJJ8; physiological direction left-to-right; by similarity)
- Macaca fascicularis (Crab-eating macaque) (Cynomolgus monkey): PLD3, 5'-3' exonuclease PLD3 (Q4R583; physiological direction left-to-right; by similarity)
- Pongo abelii (Sumatran orangutan) (Pongo pygmaeus abelii): PLD3, 5'-3' exonuclease PLD3 (Q5R4Y7; physiological direction left-to-right; by similarity)
- Rattus norvegicus (Rat): Pld3, 5'-3' exonuclease PLD3 (Q5FVH2; physiological direction left-to-right; by similarity)
- Xenopus laevis (African clawed frog): pld3, 5'-3' exonuclease PLD3 (Q6PB03; physiological direction left-to-right; by similarity)
- Xenopus tropicalis (Western clawed frog) (Silurana tropicalis): pld3, 5'-3' exonuclease PLD3 (Q640B3; physiological direction left-to-right; by similarity)

Literature: PMID:38537643
